Reaction: hexadecanoyl-CoA (MNXM1106160) + [myelin proteolipid] (MNXM19499) = CoA (MNXM727276)
Not balanced or not checked.
Compounds:
- hexadecanoyl-CoA (MNXM1106160; chebi:57379), C37H62N7O17P3S, charge -4, SMILES CCCCCCCCCCCCCCCC(=O)SCCNC(=O)CCNC(=O)[C@H](O)C(C)(C)COP(=O)([O-])OP(=O)([O-])OC[C@H]1O[C@@H](N2C=NC3=C2N=CN=C3N)[C@H](O)[C@@H]1OP(=O)([O-])[O-]
- [myelin proteolipid] (MNXM19499; metacycM:Myelin-proteolipids)
- CoA (MNXM727276; chebi:57287), C21H32N7O16P3S, charge -4, SMILES CC(C)(COP(=O)([O-])OP(=O)([O-])OC[C@H]1O[C@@H](N2C=NC3=C2N=CN=C3N)[C@H](O)[C@@H]1OP(=O)([O-])[O-])[C@@H](O)C(=O)NCCC(=O)NCCS

The same reaction in each source database:
- ModelSEED: Palmitoyl-CoA + Myelin-proteolipids = CoA

Names: [myelin-proteolipid] O-palmitoyltransferase
EC numbers: 2.3.1.100 ([myelin-proteolipid] O-palmitoyltransferase)
Source identifiers: ModelSEED rxn46911
MetaNetX MNXR187153
